A drug

Properties
- Formula: C15H18ClN3O3S. HCl
- Exact mass: 391.0524
- Mol weight: 392.30

Efficacy
- Analgesic, Anti-inflammatory, Antiasthmatic

Class
- Anti-inflammatory
- DG01504  Nonsteroidal anti-inflammatory drug (NSAID)

Name of this drug: Tiaramide hydrochloride (JP18/USAN)
KEGG drug D01341
Also called: Solantal (TN)

Classification
- Therapeutic category of drugs in Japan > 1  Agents affecting nervous system and sensory organs > 11  Agents affecting central nervous system > 114  Antipyretics and analgesics, anti-inflammatory agents > 1148  Basic antiinflammatory analgesics
- Drug groups > Anti-inflammatory > DG01504  Nonsteroidal anti-inflammatory drug (NSAID) > DG01298  Tiaramide
- Drug classes > Anti-inflammatory > DG01504  Nonsteroidal anti-inflammatory drug (NSAID)
- Drugs listed in the Japanese Pharmacopoeia > Chemicals

Comment
- Therapeutic category: 1148
- Chemical structure group: DG01298
- Product (DG01298): D01341<JP>

Cross-references
- CAS: 35941-71-0
- PubChem: 7848404
- LigandBox: D01341
- NIKKAJI: J321.694B
